mogroside V
Sus scrofa, Comparative Toxicogenomics Database, MeSH C041740

Mogroside V results in increased expression of mRNA:
- IL1B (PMID 35134483)

Interactions in context:
- mogroside V inhibits the reaction [Particulate Matter results in increased expression of IL18 mRNA] (PMID 35134483)
- mogroside V inhibits the reaction [Particulate Matter results in increased expression of NLRP3 protein] (PMID 35134483)
- mogroside V inhibits the reaction [Particulate Matter results in increased expression of NOS2 mRNA] (PMID 35134483)
- mogroside V inhibits the reaction [Particulate Matter results in increased expression of PTGS2 mRNA] (PMID 35134483)
- mogroside V inhibits the reaction [Particulate Matter results in increased phosphorylation of RELA protein] (PMID 35134483)
- mogroside V inhibits the reaction [Particulate Matter results in increased expression of TNF mRNA] (PMID 35134483)

Effects on cell and tissue processes:
- mogroside V results in increased arginase activity, in Macrophages, Alveolar, Cell Line, Intracellular Space (PMID 35134483)
- mogroside V inhibits the reaction [[Particulate Matter affects nitric oxide metabolic process] which results in increased abundance of Nitric Oxide], in Macrophages, Alveolar, Cell Line, Intracellular Space (PMID 35134483)
- mogroside V inhibits the reaction [[Particulate Matter affects reactive oxygen species metabolic process] which results in increased abundance of Reactive Oxygen Species], in Macrophages, Alveolar, Cell Line, Intracellular Space (PMID 35134483)
